Pathway figure: TGFB in Cancer
Paper: TGFβ in Cancer. Joan Massagué. Cell. ;134(2):215-230. PMC3512574, Figure 5
Candidate Homo sapiens genes, from OCR of the figure and alias matching: FOXG1, E2F4, MYC, SMAD4, SMAD3, CDK2, CDK4, SMAD1, ID1, ATF3

Caption: (A) A TGFβ-activated Smad complex in epithelial cells represses c-MYC expression (right panel) and facilitates the induction of CDK inhibitory genes (left panel). Smad-FoxO complexes target p15INK4b and p21CIP1 for transcriptional induction, leading to CDK inhibition. The resulting surge of p15Ink4b releases p27Kip1 from a latent Cdk4-bound state to inhibit CDKs further. FoxO factors can be inhibited by the antagonistic family member FoxG1 or by Akt-mediated phosphorylation in tumors with a hyperactive PI3K-Akt pathway. Overexpression of the C/EBPβ isoform LIP in metastatic breast cancer inhibits C/EBPβ, a common partner of c-MYC and p15INK5b regulatory Smad complexes.(B) Different cell types engage different CDK inhibitor in their TGFβ cytostatic response, whereas c-MYC downregulation is a general feature of the response.(C) p16INK4a induction by endogenous sensors of hyperactive Ras (or other oncogenic signals) collaborates with p15INK4b to mediate tumor suppression.(D) ID1 repression creates conditions for terminal differentiation and senescence. Differential effects of BMP and TGFβ on ID1 expression are based on the ability of TGFβ-activated Smads to recruit the transcriptional repression factor ATF3 to the ID1 regulatory region. Expression of ATF3 itself is induced by the Smad pathway.
